Drug: Monoethanolamine (NF)
KEGG drug D05074

## Properties
- Formula: C2H7NO
- Exact mass: 61.0528
- Mol weight: 61.08

## Efficacy
- Pharmaceutic aid (surfactant)

## Comment
- Same as: C00189

## Cross-references
- CAS: 141-43-5
- PubChem: 47206801
- ChEBI: 16000
- PDB-CCD: ETA[PDBj]
- LigandBox: D05074
- J-GLOBAL: J2.536D
